ogdhb (ZFIN:ZDB-GENE-090311-8)
Organism: Danio rerio
Type: Gene Ontology causal activity model

Annotated activities:
- ogdhb acts causally upstream of or within heart contraction [genetic interaction: PMID 25697682]